6-phospho-D-glucono-1-5-lactone (cpd00911) in ModelSEED biochemistry

formula C6H9O9P, charge -2, mass 257.0; SMILES O=C1O[C@H](COP(=O)([O-])[O-])[C@@H](O)[C@H](O)[C@H]1O; InChIKey IJOJIVNDFQSGAB-SQOUGZDYSA-L

Synonyms: 6-O-phosphonato-D-glucono-1,5-lactone dianion; 6-Phospho-D-glucono-1,5-lactone; 6-phospho D-glucono-1,5-lactone; 6-phospho-D-glucono-1,5-lactone; 6-phosphogluconolactone; D-6-P-glucono-delta-lactone; D-6-phospho-glucono-delta-lactone; D-6-phosphoglucono-delta-lactone

KEGG C01236; MetaCyc D-6-P-GLUCONO-DELTA-LACTONE; ChEBI 57955; BiGG 6pgl

Formed in:
- NADP + D-glucose-6-phosphate <=> NADPH + H+ + 6-phospho-D-glucono-1-5-lactone (rxn00604, EC 1.1.1.363, 1.1.1.49)
- NADP + beta-D-Glucose 6-phosphate <=> NADPH + H+ + 6-phospho-D-glucono-1-5-lactone (rxn01975, EC 1.1.1.49)
- 6-phospho-D-glucono-1-5-lactone [inside] <=> 6-phospho-D-glucono-1-5-lactone [outside] (rxn09648)
- D-glucose-6-phosphate + coenzyme ferredoxin 420-2 (oxidized) <=> 6-phospho-D-glucono-1-5-lactone + coenzyme ferredoxin 420-2 (reduced) (rxn10524)
- NAD + D-glucose-6-phosphate <=> NADH + H+ + 6-phospho-D-glucono-1-5-lactone (rxn10902, EC 1.1.1.388)
- NADP + alpha-D-Glucose 6-phosphate <=> NADPH + H+ + 6-phospho-D-glucono-1-5-lactone (rxn15072, EC 1.1.1.49)
- D-glucose-6-phosphate + Coenzyme F420 <=> Reduced coenzyme F420 + 6-phospho-D-glucono-1-5-lactone (rxn16392, EC 1.1.98.2)
- Coenzyme F420 + alpha-D-Glucose 6-phosphate <=> Reduced coenzyme F420 + 6-phospho-D-glucono-1-5-lactone (rxn16393, EC 1.1.98.2)
- Coenzyme F420 + beta-D-Glucose 6-phosphate <=> Reduced coenzyme F420 + 6-phospho-D-glucono-1-5-lactone (rxn16394, EC 1.1.98.2)
- beta-D-Glucose 6-phosphate + Oxidized-Factor-F420 <=> 6-phospho-D-glucono-1-5-lactone + Reduced-Factor-F420 (rxn21606, EC 1.1.98.2)
- D-glucose-6-phosphate + NAD-P-OR-NOP <=> H+ + 6-phospho-D-glucono-1-5-lactone + NADH-P-OR-NOP (rxn48018, EC 1.1.1.363)
- H+ + D-glucose-6-phosphate + oxidized coenzyme F420-(gamma-L-Glu)(n) <=> 6-phospho-D-glucono-1-5-lactone + reduced coenzyme F420-(gamma-L-Glu)(n) (rxn49782)
Consumed in:
- H2O + 6-phospho-D-glucono-1-5-lactone => H+ + 6-Phospho-D-gluconate (rxn01476, EC 3.1.1.31)
- 6-phospho-D-glucono-1-5-lactone => 6-Phospho-D-gluconate (rxn30593)